Organism: Mycobacterium bovis (strain BCG / Pasteur 1173P2)

Sub-pathway: (S)-tetrahydrodipicolinate from L-aspartate
Step 3 of 4: 4-hydroxy-tetrahydrodipicolinate synthase, gene dapA (BCG_2769c), UniProt A1KM94, EC 4.3.3.7
  L-aspartate 4-semialdehyde + pyruvate = (2S,4S)-4-hydroxy-2,3,4,5-tetrahydrodipicolinate + H2O + H(+) [RHEA:34171]
  Location: Cytoplasm
  Evidence for the pathway: by sequence model
Step 4 of 4: 4-hydroxy-tetrahydrodipicolinate reductase, gene dapB (BCG_2790c), UniProt A1KMB5, EC 1.17.1.8
  (S)-2,3,4,5-tetrahydrodipicolinate + NAD(+) + H2O = (2S,4S)-4-hydroxy-2,3,4,5-tetrahydrodipicolinate + NADH + H(+) [RHEA:35323]
  (S)-2,3,4,5-tetrahydrodipicolinate + NADP(+) + H2O = (2S,4S)-4-hydroxy-2,3,4,5-tetrahydrodipicolinate + NADPH + H(+) [RHEA:35331]
  Location: Cytoplasm
  Function: Catalyzes the conversion of 4-hydroxy-tetrahydrodipicolinate (HTPA) to tetrahydrodipicolinate.
  Evidence for the pathway: by sequence model

Sub-pathway: DL-2,6-diaminopimelate from LL-2,6-diaminopimelate
Step 1 of 1: Diaminopimelate epimerase, gene dapF (BCG_2739c), UniProt A1KM64, EC 5.1.1.7
  (2S,6S)-2,6-diaminopimelate = meso-2,6-diaminopimelate [RHEA:15393]
  Location: Cytoplasm
  Evidence for the pathway: by sequence model

Pathway: L-lysine biosynthesis via DAP pathway (amino-acid biosynthesis) in Mycobacterium bovis (strain BCG / Pasteur 1173P2).
